Aminosugar metabolism in Plasmodium falciparum 3D7
Subsystem of iAM_Pf480, a genome-scale metabolic model of Plasmodium falciparum 3D7. It holds 2 reactions and 2 genes.
The model file names no subsystems; reactions are grouped by the subsystem or pathway that their identifiers have in BiGG, VMH, KEGG or MetaCyc, so a group may be only a fragment of its pathway.

- ATP + D-Glucosamine -> ADP + D-Glucosamine 6-phosphate + H+ in the cytosol. Hexokinase (D-glucosamine:ATP) (EC 2.7.1.1, 2.7.1.8), encoded by HK.
- Chtn c + 2 H2O -> 3 N-Acetyl-D-glucosamine in the cytosol. CHTNASE, encoded by CHT1.